Pathway figure: Complications of COVID-19 on the Central Nervous System: Mechanisms and Potential Treatment for Easing Long COVID
Paper: Complications of COVID-19 on the Central Nervous System: Mechanisms and Potential Treatment for Easing Long COVID. Zhuang-Yao D Wei, et al. Aging Dis. 2023 Oct 1;14(5):1492-1510. PMC10529748, F1
Automatic matches of the figure's words to Homo sapiens gene names (unchecked): TLR1, TLR2, TLR3, TLR4, TLR5, TLR6, TLR7, TLR8, TLR9, TLR10, ACE2, CHUK, IKBKB, NFKB1, RELA, RELB, REL, NFKB2, APP, SUCLA2, ERVK-9, ERVK-11, ERVK-19

Caption: There are two ways that COVID-19 can cause an inflammatory response. COVID-19 antigens can directly bind onto toll-like receptors, or a COVID-19 infected cell can release inflammatory cytokines, which bind to the cytokine receptor on a different cell. These two processes lead to the phosphorylation of NF-kB-IkB, which causes NF-kB to locate into the nucleus and promote the transcription of inflammatory genes. Inflammatory cytokines are then created, which leads to further inflammation of other cells. Convalescent plasma can bind to the COVID-19 ACE-2 receptor binding domain to prevent COVID-19 from entering cells and replicating. If COVID-19 has already entered the cell, the drug remdesivir could be employed to inhibit RNA-dependent RNA polymerase, which can prevent the replication of the virus. Finally, glucocorticoids could be used to block the NF-kB pathway, leading to decreased expression of inflammatory genes.
